formate to nitrite electron transfer

Organism: Escherichia coli K-12 MG1655
Source: EcoCyc 27.1

Steps:
1. formate [out] + 2 H+ [in] + a menaquinone => H+ [out] + CO2 [out] + a menaquinol (EC 1.17.5.3; FORMATEDEHYDROG-RXN; location: inner membrane (sensu Gram-negative Bacteria))
   enzyme: formate dehydrogenase N, encoded by fdnI (b1476) + fdnH (b1475) + fdnG (b1474); cofactors: heme b, [4Fe-4S] iron-sulfur cluster, bis(guanylyl molybdopterin cofactor); inhibited by p-hydroxymercuribenzoate, iodoacetamide, hydrogen cyanide, azide, oxygen; evidence: experimental, PMID 1099093
   enzyme: formate dehydrogenase, encoded by fdoI (b3892) + fdoH (b3893) + fdoG (b3894); cofactors: heme b, [4Fe-4S] iron-sulfur cluster, bis(guanylyl molybdopterin cofactor); evidence: experimental, PMID 1504073, 1650339
2. a menaquinol + 2 oxidized [NrfB protein] [out] => a menaquinone + 2 reduced [NrfB protein] [out] + 2 H+ [out] (EC 7.1.1.8; RXN-18604; location: inner membrane (sensu Gram-negative Bacteria))
   enzyme: menaquinol-cytochome c reductase, encoded by nrfC (b4072) + nrfD (b4073); cofactors: [4Fe-4S] iron-sulfur cluster
3. 6 reduced [NrfB protein] [out] + nitrite [out] + 8 H+ [out] => ammonium [out] + 2 H2O [out] + 6 oxidized [NrfB protein] [out] (EC 1.7.2.2; RXN-18605; location: inner membrane (sensu Gram-negative Bacteria))
   enzyme: periplasmic nitrite reductase, encoded by nrfA (b4070); Km nitrite 25 µM, nitrite 33 µM; evidence: experimental, PMID 5338848, 3002798. Note: Please note: the diagram incorrectly depicts soluble, periplasmic NrfA as a membrane protein.

Genes (9): fdnI, fdnH, fdnG, fdoI, fdoH, fdoG, nrfC, nrfD, nrfA

Identifier: PWY0-1585
Pathway class: Anaerobic Respiration; Electron Transfer
Evidence: experimental
References: PMID 12165429, 37075, 6283015, 9325429

Summary:
In whole cells of E. coli K-12 formate dependent nitrite reduction is associated with the generation of a proton motive force across the cytoplasmic membrane [PMID 6283015]. Nitrite reduction by formate is dependent on menaquinone (shown in this pathway) and/or demethylmenaquinone for electron transfer [PMID 9325429].

Maximum nrf (nitrite reduction by formate) activity is found in cells grown anaerobically in the presence of formate and nitrite [PMID 37075]. E. coli K-12 contains two nitrite reductases - a periplasmic respiratory enzyme (shown in this pathway) encoded by genes from the nrf operon and a cytoplasmic NADH dependent enzyme (nitrite reductase - NADH dependent) whose physiological function is proabably to detoxify nitrite. nrf expression is induced anaerobically in an Fnr-dependent manner and further regulated in response to environmental levels of nitrate and nitrite [PMID 2173895, 7854119, 8057835, 11004182]. 

E. coli K-12 contains three membrane assocated formate dehydrogenases. Formate dehydrogenase N (FDH-N) and formate dehydrogenase O (FDH-O) (both shown in this pathway) are respiratory enzymes while formate dehydrogenase H (FDH-H) (not shown here) is generally considered to be active under fermentative conditions where it forms part of the formate hydrogen-lyase complex (see review by [PMID 7747941]). However, all three enzymes may be active in formate dependent nitrite reduction [PMID 8409924, 12923080]. A mutant strain lacking all three enzymes is Nrf - (unable to catalyse formate dependent nitrite reduction); an ΔFDH-OΔFDH-N double mutant has less than 10% of the Nrf activity of the parent strain [PMID 8409924].

Nitrite reduction by other electron donors such as pyruvate, ethanol and lactate has been reported (see [PMID 12165429] and references within) but are thought to be be minor pathways.

Please note: due to software limitations this pathway incorrectly depicts the soluble periplasmic nitrite reductase NrfA as a membrane protein
